Organism: Homo sapiens

Complexes listed under this subunit:
1. [this subunit] x4 [PDB; PDB:4nnr, PDB:2pbc]

Subunit: FKBP2